Polyunsaturated fatty acid biosynthesis in Rattus norvegicus (Rat)

Class: Lipid metabolism

Member: Very long chain fatty acid elongase 2, gene Elovl2, UniProt D4A612, EC 2.3.1.199
  a very-long-chain acyl-CoA + malonyl-CoA + H(+) => a very-long-chain 3-oxoacyl-CoA + CO2 + CoA [RHEA:32727] PMID:22216341, PMID:23873268
  (7Z,10Z,13Z,16Z,19Z)-docosapentaenoyl-CoA + malonyl-CoA + H(+) => (9Z,12Z,15Z,18Z,21Z)-3-oxotetracosapentaenoyl-CoA + CO2 + CoA [RHEA:36491] PMID:22216341, PMID:23873268
  (5Z,8Z,11Z,14Z,17Z)-eicosapentaenoyl-CoA + malonyl-CoA + H(+) => 3-oxo-(7Z,10Z,13Z,16Z,19Z)-docosapentaenoyl-CoA + CO2 + CoA [RHEA:36483] PMID:22216341, PMID:23873268
  (5Z,8Z,11Z,14Z)-eicosatetraenoyl-CoA + malonyl-CoA + H(+) => (7Z,10Z,13Z,16Z)-3-oxodocosatetraenoyl-CoA + CO2 + CoA [RHEA:36475] PMID:22216341
  (7Z,10Z,13Z,16Z)-docosatetraenoyl-CoA + malonyl-CoA + H(+) => (9Z,12Z,15Z,18Z)-3-oxotetracosatetraenoyl-CoA + CO2 + CoA [RHEA:36479] PMID:22216341
  Location: Endoplasmic reticulum membrane; Multi-pass membrane protein
  Evidence for the pathway: experimental (PMID:22216341, PMID:23873268)
Member: Very long chain fatty acid elongase 5, gene Elovl5, UniProt Q920L7, EC 2.3.1.199
  a very-long-chain acyl-CoA + malonyl-CoA + H(+) => a very-long-chain 3-oxoacyl-CoA + CO2 + CoA [RHEA:32727] PMID:22216341, PMID:23873268
  (6Z,9Z,12Z,15Z)-octadecatetraenoyl-CoA + malonyl-CoA + H(+) => 3-oxo-(8Z,11Z,14Z,17Z)-eicosatetraenoyl-CoA + CO2 + CoA [RHEA:35391] PMID:22216341
  (6Z,9Z,12Z)-octadecatrienoyl-CoA + malonyl-CoA + H(+) => 3-oxo-(8Z,11Z,14Z)-eicosatrienoyl-CoA + CO2 + CoA [RHEA:35379] PMID:22216341
  (5Z,8Z,11Z,14Z,17Z)-eicosapentaenoyl-CoA + malonyl-CoA + H(+) => 3-oxo-(7Z,10Z,13Z,16Z,19Z)-docosapentaenoyl-CoA + CO2 + CoA [RHEA:36483] PMID:22216341, PMID:23873268
  (5Z,8Z,11Z,14Z)-eicosatetraenoyl-CoA + malonyl-CoA + H(+) => (7Z,10Z,13Z,16Z)-3-oxodocosatetraenoyl-CoA + CO2 + CoA [RHEA:36475] PMID:22216341
  (9Z,12Z,15Z)-octadecatrienoyl-CoA + malonyl-CoA + H(+) => (11Z,14Z,17Z)-3-oxoeicosatrienoyl-CoA + CO2 + CoA [RHEA:36523]
  (9Z)-hexadecenoyl-CoA + malonyl-CoA + H(+) => 3-oxo-(11Z)-octadecenoyl-CoA + CO2 + CoA [RHEA:39675]
  (9Z)-octadecenoyl-CoA + malonyl-CoA + H(+) => 3-oxo-(11Z)-eicosenoyl-CoA + CO2 + CoA [RHEA:36511]
  (11Z)-octadecenoyl-CoA + malonyl-CoA + H(+) => 3-oxo-(13Z)-eicosenoyl-CoA + CO2 + CoA [RHEA:39679]
  (9Z,12Z)-octadecadienoyl-CoA + malonyl-CoA + H(+) => (11Z,14Z)-3-oxoicosa-11,14-dienoyl-CoA + CO2 + CoA [RHEA:36503]
  Location: Endoplasmic reticulum membrane; Multi-pass membrane protein. Cell projection, dendrite
  Function: Catalyzes the first and rate-limiting reaction of the four reactions that constitute the long-chain fatty acids elongation cycle. This endoplasmic reticulum-bound enzymatic process allows the addition of 2 carbons to the chain of long- and very long-chain fatty acids (VLCFAs) per cycle. Condensing enzyme that acts specifically toward polyunsaturated acyl-CoA with the higher activity toward C18:3(n-6) acyl-CoA. May participate in the production of monounsaturated and of polyunsaturated VLCFAs of different chain lengths that are involved in multiple biological processes as precursors of membrane lipids and lipid mediators (By similarity) (PubMed:22216341, PubMed:23873268). In conditions where the essential linoleic and alpha linoleic fatty acids are lacking it is also involved in the synthesis of Mead acid from oleic acid (By similarity).
  Evidence for the pathway: experimental (PMID:22216341, PMID:23873268)
Member: Acyl-CoA (8-3)-desaturase, gene Fads1, UniProt Q920R3, EC 1.14.19.44
  (8Z,11Z,14Z)-eicosatrienoyl-CoA + 2 Fe(II)-[cytochrome b5] + O2 + 2 H(+) => (5Z,8Z,11Z,14Z)-eicosatetraenoyl-CoA + 2 Fe(III)-[cytochrome b5] + 2 H2O [RHEA:46424] PMID:24070791
  (8Z,11Z,14Z,17Z)-eicosatetraenoyl-CoA + 2 Fe(II)-[cytochrome b5] + O2 + 2 H(+) => (5Z,8Z,11Z,14Z,17Z)-eicosapentaenoyl-CoA + 2 Fe(III)-[cytochrome b5] + 2 H2O [RHEA:46420]
  (11E)-octadecenoyl-CoA + 2 Fe(II)-[cytochrome b5] + O2 + 2 H(+) => (5Z,11E)-octadecadienoyl-CoA + 2 Fe(III)-[cytochrome b5] + 2 H2O [RHEA:46060] PMID:24070791
  Location: Endoplasmic reticulum membrane; Multi-pass membrane protein. Mitochondrion
  Function: Acts as a front-end fatty acyl-coenzyme A (CoA) desaturase that introduces a cis double bond at carbon 5 located between a preexisting double bond and the carboxyl end of the fatty acyl chain. Involved in biosynthesis of highly unsaturated fatty acids (HUFA) from the essential polyunsaturated fatty acids (PUFA) linoleic acid (LA) (18:2n-6) and alpha-linolenic acid (ALA) (18:3n-3) precursors. Specifically, desaturates dihomo-gamma-linoleoate (DGLA) (20:3n-6) and eicosatetraenoate (ETA) (20:4n-3) to generate arachidonate (AA) (20:4n-6) and eicosapentaenoate (EPA) (20:5n-3), respectively (PubMed:24070791). As a rate limiting enzyme for DGLA (20:3n-6) and AA (20:4n-6)-derived eicosanoid biosynthesis, controls the metabolism of inflammatory lipids like prostaglandin E2, critical for efficient acute inflammatory response and maintenance of epithelium homeostasis. Contributes to membrane phospholipid biosynthesis by providing AA (20:4n-6) as a major acyl chain esterified into phospholipids. In particular, regulates phosphatidylinositol-4,5-bisphosphate levels, modulating inflammatory cytokine production in T-cells (By similarity). Also desaturates (11E)-octadecenoate (trans-vaccenoate)(18:1n-9), a metabolite in the biohydrogenation pathway of LA (18:2n-6) (PubMed:24070791).
Member: Acyl-CoA 6-desaturase, gene Fads2, UniProt Q9Z122, EC 1.14.19.3
  (9Z,12Z)-octadecadienoyl-CoA + 2 Fe(II)-[cytochrome b5] + O2 + 2 H(+) => (6Z,9Z,12Z)-octadecatrienoyl-CoA + 2 Fe(III)-[cytochrome b5] + 2 H2O [RHEA:47140]
  (9Z,12Z,15Z)-octadecatrienoyl-CoA + 2 Fe(II)-[cytochrome b5] + O2 + 2 H(+) => (6Z,9Z,12Z,15Z)-octadecatetraenoyl-CoA + 2 Fe(III)-[cytochrome b5] + 2 H2O [RHEA:47144] PMID:11988075, PMID:24070791
  (9Z,12Z,15Z,18Z,21Z)-tetracosapentaenoyl-CoA + 2 Fe(II)-[cytochrome b5] + O2 + 2 H(+) => (6Z,9Z,12Z,15Z,18Z,21Z)-tetracosahexaenoyl-CoA + 2 Fe(III)-[cytochrome b5] + 2 H2O [RHEA:36999] PMID:11988075
  (11E)-octadecenoyl-CoA + 2 Fe(II)-[cytochrome b5] + O2 + 2 H(+) => (6Z,11E)-octadecadienoyl-CoA + 2 Fe(III)-[cytochrome b5] + 2 H2O [RHEA:46064] PMID:24070791
  (11Z,14Z)-eicosadienoyl-CoA + 2 Fe(II)-[cytochrome b5] + O2 + 2 H(+) => (8Z,11Z,14Z)-eicosatrienoyl-CoA + 2 Fe(III)-[cytochrome b5] + 2 H2O [RHEA:39567]
  (11Z,14Z,17Z)-eicosatrienoyl-CoA + 2 Fe(II)-[cytochrome b5] + O2 + 2 H(+) => (8Z,11Z,14Z,17Z)-eicosatetraenoyl-CoA + 2 Fe(III)-[cytochrome b5] + 2 H2O [RHEA:39571]
  Location: Endoplasmic reticulum membrane; Multi-pass membrane protein. Microsome membrane; Multi-pass membrane protein
  Function: Involved in the biosynthesis of highly unsaturated fatty acids (HUFA) from the essential polyunsaturated fatty acids (PUFA) linoleic acid (LA) (18:2n-6) and alpha-linolenic acid (ALA) (18:3n-3) precursors, acting as a fatty acyl-coenzyme A (CoA) desaturase that introduces a cis double bond at carbon 6 of the fatty acyl chain. Catalyzes the first and rate limiting step in this pathway which is the desaturation of LA (18:2n-6) and ALA (18:3n-3) into gamma-linoleate (GLA) (18:3n-6) and stearidonate (18:4n-3), respectively (PubMed:10049752, PubMed:11988075, PubMed:14563830, PubMed:22216341, PubMed:24070791). Subsequently, in the biosynthetic pathway of HUFA n-3 series, it desaturates tetracosapentaenoate (24:5n-3) to tetracosahexaenoate (24:6n-3), which is then converted to docosahexaenoate (DHA)(22:6n-3), an important lipid for nervous system function (PubMed:11988075). It can also desaturate (11E)-octadecenoate (trans-vaccenoate) at carbon 6 generating (6Z,11E)-octadecadienoate (PubMed:24070791). In addition to Delta-6 activity, this enzyme exhibits Delta-8 activity with slight biases toward n-3 fatty acyl-CoA substrates (By similarity).
  Evidence for the pathway: curator inference (PMID:11988075, PMID:24070791)
Member: Fatty acid desaturase 3, gene Fads3, UniProt Q8K1P9, EC 1.14.19.-
  an N-acylsphing-4-enine + 2 Fe(II)-[cytochrome b5] + O2 + 2 H(+) => an N-acyl-sphinga-4E,14Z-dienine + 2 Fe(III)-[cytochrome b5] + 2 H2O [RHEA:63928]
  N-(hexanoyl)sphing-4-enine + 2 Fe(II)-[cytochrome b5] + O2 + 2 H(+) => N-hexanoyl-sphinga-4E,14Z-dienine + 2 Fe(III)-[cytochrome b5] + 2 H2O [RHEA:63940]
  sphing-4-enine + 2 Fe(II)-[cytochrome b5] + O2 + 2 H(+) => sphinga-4E,14Z-dienine + 2 Fe(III)-[cytochrome b5] + 2 H2O [RHEA:76483]
  (11E)-octadecenoyl-CoA + 2 Fe(II)-[cytochrome b5] + O2 + 2 H(+) => (11E,13Z)-octadecadienoyl-CoA + 2 Fe(III)-[cytochrome b5] + 2 H2O [RHEA:46056] PMID:24070791, PMID:30262139
  N-acyl-1-deoxysphinganine + 2 Fe(II)-[cytochrome b5] + O2 + 2 H(+) => N-acyl-1-deoxysphing-14Z-enine + 2 Fe(III)-[cytochrome b5] + 2 H2O [RHEA:76487]
  an N-acylsphinganine + 2 Fe(II)-[cytochrome b5] + O2 + 2 H(+) => an N-acylsphing-14Z-enine + 2 Fe(III)-[cytochrome b5] + 2 H2O [RHEA:76563]
  Location: Endoplasmic reticulum membrane; Multi-pass membrane protein
  Function: Mammals have different sphingoid bases that differ in their length and/or pattern of desaturation and hydroxyl groups. The predominant sphingoid base that comprises mammalian ceramides is sphing-4-enine (sphingosine or SPH) which has a trans (E) desaturation at carbon 4. FADS3 is a desaturase that introduces a cis (Z) double bond between carbon 14 and carbon 15 of the sphingoid base (also known as long chain base, LCB), producing LCBs such as sphinga-4,14-dienine (SPD, d18:2(4E,14Z)) from SPH. Prefers SPH-containing ceramides (N-acylsphing-4-enines) as substrates. Capable of metabolizing also the SPH in its free form. SPD ceramides occur widely in mammalian tissues and cells. Due to their unusual structure containing a cis double bond, SPD ceramides may have an opposite, negative role in lipid microdomain formation relative to conventional ceramides. Could be involved in the detoxification of 1-deoxy sphingolipids, by desaturating the cytotoxic 1-deoxysphinganine (1-deoxySA, m18:0), produced under pathological conditions, to 1-deoxysphingenine (1-deoxysphingosine, 1-deoxySO, m18:1). Although prefers SPH-containing ceramides (N-acylsphing-4-enines) as substrates, it also exhibits activity toward dihydrosphingosine-containing CERs (N-acylsphinganines) and produces 14Z-SPH-containing sphingolipids. Its desaturase mechanism involves an electron transfer facilitated by cytochrome b5 (By similarity). FADS3 also acts as a methyl-end fatty acyl coenzyme A (CoA) desaturase that introduces a cis double bond between the preexisting double bond and the terminal methyl group of the fatty acyl chain. Desaturates (11E)-octadecenoate (trans-vaccenoate, the predominant trans fatty acid in human milk) at carbon 13 to generate (11E,13Z)-octadecadienoate (also known as conjugated linoleic acid 11E,13Z-CLA) (PubMed:24070791, PubMed:30262139).
  Evidence for the pathway: curator inference (PMID:24070791)
